AMP biosynthesis via de novo pathway in Staphylococcus saprophyticus subsp. saprophyticus (strain ATCC 15305 / DSM 20229 / NCIMB 8711 / NCTC 7292 / S-41)

Class: Purine metabolism

Sub-pathway: AMP from IMP
Step 1 of 2: Adenylosuccinate synthetase, gene purA (SSP0017), UniProt Q4A164, EC 6.3.4.4
  IMP + L-aspartate + GTP = N(6)-(1,2-dicarboxyethyl)-AMP + GDP + phosphate + 2 H(+) [RHEA:15753]
  Cofactors: Mg(2+)
  Location: Cytoplasm
  Evidence for the pathway: by sequence model
Step 2 of 2: Adenylosuccinate lyase, gene purB (SSP0882), UniProt Q49YV3, EC 4.3.2.2
  N(6)-(1,2-dicarboxyethyl)-AMP => fumarate + AMP [RHEA:16853]
  (2S)-2-[5-amino-1-(5-phospho-beta-D-ribosyl)imidazole-4-carboxamido]succinate => 5-amino-1-(5-phospho-beta-D-ribosyl)imidazole-4-carboxamide + fumarate [RHEA:23920]
  Function: Catalyzes two reactions in de novo purine nucleotide biosynthesis. Catalyzes the breakdown of 5-aminoimidazole- (N-succinylocarboxamide) ribotide (SAICAR or 2-[5-amino-1-(5-phospho-beta-D-ribosyl)imidazole-4-carboxamido]succinate) to 5-aminoimidazole-4-carboxamide ribotide (AICAR or 5-amino-1-(5-phospho-beta-D-ribosyl)imidazole-4-carboxamide) and fumarate, and of adenylosuccinate (ADS or N(6)-(1,2-dicarboxyethyl)-AMP) to adenosine monophosphate (AMP) and fumarate.
